COG2 (SGD:S000003352)
GO-CAM causal activity model. Organism: Saccharomyces cerevisiae S288C.

Annotated activities:
- COG2 acts in retrograde transport, vesicle recycling within Golgi [PMID 11703943]
- COG2 acts in macroautophagy [PMID 20065092]
- COG2 acts in endoplasmic reticulum to Golgi vesicle-mediated transport [PMID 10512869]
- COG2 acts in intra-Golgi vesicle-mediated transport [PMID 11703943]
- COG2 acts in cytoplasm to vacuole targeting by the Cvt pathway [PMID 20065092]
- COG2 has no recorded molecular function [GO_REF:0000015]
- COG2 acts in pexophagy [PMID 20065092]
Other statements:
- COG2 (located in cytosol) [PMID 26928762]
- COG2 (part of COG complex) [PMID 11703943]